(R)-pantothenate biosynthesis in Caldicellulosiruptor bescii (strain ATCC BAA-1888 / DSM 6725 / KCTC 15123 / Z-1320) (Anaerocellum thermophilum)

Class: Cofactor biosynthesis

Sub-pathway: (R)-pantoate from 3-methyl-2-oxobutanoate
Step 1 of 2: 3-methyl-2-oxobutanoate hydroxymethyltransferase, gene panB (Athe_1981), UniProt B9ML78, EC 2.1.2.11
  (6R)-5,10-methylene-5,6,7,8-tetrahydrofolate + 3-methyl-2-oxobutanoate + H2O = 2-dehydropantoate + (6S)-5,6,7,8-tetrahydrofolate [RHEA:11824]
  Cofactors: Mg(2+)
  Location: Cytoplasm
  Evidence for the pathway: by sequence model

Sub-pathway: beta-alanine from L-aspartate
Step 1 of 1: Aspartate 1-decarboxylase, gene panD (Athe_1979), UniProt B9ML76, EC 4.1.1.11
  L-aspartate + H(+) = beta-alanine + CO2 [RHEA:19497]
  Cofactors: pyruvate
  Location: Cytoplasm
  Function: Catalyzes the pyruvoyl-dependent decarboxylation of aspartate to produce beta-alanine.
  Evidence for the pathway: by sequence model

Sub-pathway: (R)-pantothenate from (R)-pantoate and beta-alanine
Step 1 of 1: Pantothenate synthetase, gene panC (Athe_1980), UniProt B9ML77, EC 6.3.2.1
  (R)-pantoate + beta-alanine + ATP = (R)-pantothenate + AMP + diphosphate + H(+) [RHEA:10912]
  Location: Cytoplasm
  Evidence for the pathway: by sequence model
